Model for protein quality control of the exocyst
The exocyst subunit Sec3 is regulated by a protein quality control pathway. Caroline Kampmeyer, et al. J Biol Chem. 2017 Sep 15;292(37):15240-15253. PMC5602385, F9

Model for protein quality control of the exocyst. The data presented here are compatible with a model in which the Sec3 protein, in response to mutations or a stress condition, becomes structurally perturbed, and molecular chaperones detect it as being misfolded. The protein is then ubiquitylated by Pib1 and other E3s, such as Pub1, and directed to the 26S proteasome. At the 26S proteasome, the protein is degraded, leading to loss of function and defects in exocytosis, endocytosis, cytokinesis, and cell growth.
